Caption: A generalised metabolic pathway of prenylated flavonoids from beer. Initial changes occur in the harsh environment of the gut, with additional metabolism by gut bacteria. Absorbed compounds that are changed in the gut (including xanthohumol) then make it to the liver, where active metabolism occurs.
Paper: Synthesis of Human Phase I and Phase II Metabolites of Hop (Humulus lupulus) Prenylated Flavonoids. Lance Buckett, et al. Metabolites. 2022 Apr;12(4):345. PMC9030851, F1
Pathway figure: Synthesis of Human Phase I and Phase II Metabolites of Hop (Humulus lupulus) Prenylated Flavonoids
